Pgrmc1, progesterone receptor membrane component 1 (Rattus norvegicus)
============================================================

Lipid-related gene in the LIPID MAPS Proteome Database (LMP013084). Gene ID 291948. UniProt P70580.

Synonyms: MPR; 25Dx; VEMA; 25-Dx;
Alternate names: membrane-associated progesterone receptor component 1; acidic 25 kDa protein; ventral midline antigen; membrane-bound progesterone receptor;
Map Location: Xq12
Summary: may be involved in regulation of axon guidance in the central nervous system [RGD, Feb 2006]
Function: Receptor for progesterone (By similarity). May be implicated in 2,3,7,8-tetrachlorodibenzo-p-dioxin (TCDD) immunotoxicity
Induction: By dioxin.
Similarity: Belongs to the cytochrome b5 family. MAPR subfamily
Similarity: Contains 1 cytochrome b5 heme-binding domain
Subcellular Location: Microsome membrane ; Single- pass membrane protein . Endoplasmic reticulum membrane ; Single-pass membrane protein .
Tissue Specificity: Expressed at high levels in lung, liver, kidney and brain, low in testis and spleen. Not expressed in heart and skeletal muscle.
GO function: heme binding (IEA); steroid binding (IEA)
GO process: axon guidance (IEP)
GO component: endoplasmic reticulum (IEA); extracellular vesicular exosome (IEA); integral component of membrane (IEA); nucleolus (IEA)
Domains: Cytochrome b5-like heme/steroid binding domain